EC 1.1.1.47: glucose 1-dehydrogenase [NAD(P)+] (BRENDA) (part 3 of 8)
Reaction: D-glucose + NAD(P)+ = D-glucono-1,5-lactone + NAD(P)H + H+

Metals and ions:
- does not require Zn2+ for enzymatic action; Priestia megaterium [Pal 1987]
- enzyme does not contain weakly associated metal ions; Burkholderia cepacia [Inose 2003]
- not affected by 0.1 mM CaCl2 and MgCl2; Saccharolobus solfataricus [Lamble 2003]
- (NH4)2SO4 (NAD+, NADH, NADP+, NADPH, AMP, ADP, ATP, dipicolinic acid, (NH4)2SO4, Na2SO4, NaCl and KCl reactivate partially purified enzyme inactivated by storage at 4°C, optimal reactivation at 30°C and pH 7.0, enzyme may be regulated by monomer-dimer interconversion); Bacillus sp. (in: Bacteria) [Yokota 1979]
- Ca2+ (maximal activity at 20 mM); Saccharolobus solfataricus [Giardina 1986]
- Cd2+ (inhibits enzymatic activity); Lysinibacillus sphaericus [Ding 2010]
- Co2+ (inhibits enzymatic activity); Lysinibacillus sphaericus [Ding 2010]
- Cu2+ (inhibits enzymatic activity); Lysinibacillus sphaericus [Ding 2010]
- EDTA (enhances activity); Lysinibacillus sphaericus [Ding 2010]
- extreme halophilic enzyme; Haloferax mediterranei [Pire 2004]
- Fe2+ (inhibits enzymatic activity); Lysinibacillus sphaericus [Ding 2010]
- Fe3+ (inhibits enzymatic activity); Lysinibacillus sphaericus [Ding 2010]
- K+ (50-200 mM, Tris/HCl buffer pH 9.0); Lysinibacillus sphaericus [Ding 2010]
- K+ (enhances activity); Lysinibacillus sphaericus [Ding 2010]
- KCl (NAD+, NADH, NADP+, NADPH, AMP, ADP, ATP, dipicolinic acid, (NH4)2SO4, Na2SO4, NaCl and KCl reactivate partially purified enzyme inactivated by storage at 4°C, optimal reactivation at 30°C and pH 7.0, enzyme may be regulated by monomer-dimer interconversion); Bacillus sp. (in: Bacteria) [Yokota 1979]
- Li+ (50-200 mM, Tris/HCl buffer pH 9.0); Lysinibacillus sphaericus [Ding 2010]
- Li+ (enhances activity); Lysinibacillus sphaericus [Ding 2010]
- Mg2+ (1-200 mM, Tris/HCl buffer pH 8.0); Lysinibacillus sphaericus [Ding 2010]
- Mg2+ (activates by 122% at 1 mM); Sulfurisphaera tokodaii [Ohshima 2003]
- Mg2+ (enhances activity); Lysinibacillus sphaericus [Ding 2010]
- Mg2+ (maximal activity at 20 mM); Saccharolobus solfataricus [Giardina 1986]
- Mg2+ (without Mg2+ low activity with coenzyme NADP); Oncorhynchus mykiss [Shatton 1971]
- MgCl2 25 mM for activity assay; Haloferax mediterranei [Pire 2004]
- Mn2+ (inhibits enzymatic activity); Lysinibacillus sphaericus [Ding 2010]
- Mn2+ (maximal activity at 20 mM); Saccharolobus solfataricus [Giardina 1986]
- Na+ (50-200 mM, Tris/HCl buffer pH 9.0); Lysinibacillus sphaericus [Ding 2010]
- Na+ (enhances activity); Lysinibacillus sphaericus [Ding 2010]
- Na2SO4 (NAD+, NADH, NADP+, NADPH, AMP, ADP, ATP, dipicolinic acid, (NH4)2SO4, Na2SO4, NaCl and KCl reactivate partially purified enzyme inactivated by storage at 4°C, optimal reactivation at 30°C and pH 7.0, enzyme may be regulated by monomer-dimer interconversion); Bacillus sp. (in: Bacteria) [Yokota 1979]
- NaCl (NAD+, NADH, NADP+, NADPH, AMP, ADP, ATP, dipicolinic acid, (NH4)2SO4, Na2SO4, NaCl and KCl reactivate partially purified enzyme inactivated by storage at 4°C, optimal reactivation at 30°C and pH 7.0, enzyme may be regulated by monomer-dimer interconversion); Bacillus sp. (in: Bacteria) [Yokota 1979]
- NaCl (stabilizes the enzyme at alkline pH and elevated temperatures); Priestia megaterium [Baik 2003]
- NaCl 2 M for activity assay; Haloferax mediterranei [Pire 2004]
- NH4+ (50-200 mM, Tris/HCl buffer pH 9.0); Lysinibacillus sphaericus [Ding 2010]
- NH4+ (enhances activity); Lysinibacillus sphaericus [Ding 2010]
- Zn2+; Saccharolobus solfataricus [Giardina 1986]
- Zn2+ (enzyme contains the catalytic zinc binding residues Cys39 and His66, no increase in activity by addition of 0.1 mM ZnCl2); Saccharolobus solfataricus [Lamble 2003]
- Zn2+ (inhibits enzymatic activity); Lysinibacillus sphaericus [Ding 2010]

Activators (+):
- ADP (NAD+, NADH, NADP+, NADPH, AMP, ADP, ATP, dipicolinic acid, (NH4)2SO4, Na2SO4, NaCl and KCl reactivate partially purified enzyme inactivated by storage at 4°C, optimal reactivation at 30°C and pH 7.0, enzyme may be regulated by monomer-dimer interconversion); Bacillus sp. (in: Bacteria) [Yokota 1979]
- AMP (NAD+, NADH, NADP+, NADPH, AMP, ADP, ATP, dipicolinic acid, (NH4)2SO4, Na2SO4, NaCl and KCl reactivate partially purified enzyme inactivated by storage at 4°C, optimal reactivation at 30°C and pH 7.0, enzyme may be regulated by monomer-dimer interconversion); Bacillus sp. (in: Bacteria) [Yokota 1979]
- ATP (NAD+, NADH, NADP+, NADPH, AMP, ADP, ATP, dipicolinic acid, (NH4)2SO4, Na2SO4, NaCl and KCl reactivate partially purified enzyme inactivated by storage at 4°C, optimal reactivation at 30°C and pH 7.0, enzyme may be regulated by monomer-dimer interconversion); Bacillus sp. (in: Bacteria) [Yokota 1979]
- dipicolinic acid (NAD+, NADH, NADP+, NADPH, AMP, ADP, ATP, dipicolinic acid, (NH4)2SO4, Na2SO4, NaCl and KCl reactivate partially purified enzyme inactivated by storage at 4°C, optimal reactivation at 30°C and pH 7.0, enzyme may be regulated by monomer-dimer interconversion); Bacillus sp. (in: Bacteria) [Yokota 1979]
- EDTA (10-100 mM, sodium phosphate buffer, pH 8.0); Lysinibacillus sphaericus [Ding 2010]
- hexadecyltrimethylammonium bromide, i.e. CTAB, does not influence the enzyme activity but increases the enzyme stability; Haloferax mediterranei [Pire 2004]
- NAD+ (NAD+, NADH, NADP+, NADPH, AMP, ADP, ATP, dipicolinic acid, (NH4)2SO4, Na2SO4, NaCl and KCl reactivate partially purified enzyme inactivated by storage at 4°C, optimal reactivation at 30°C and pH 7.0, enzyme may be regulated by monomer-dimer interconversion); Bacillus sp. (in: Bacteria) [Yokota 1979]
- NADH (NAD+, NADH, NADP+, NADPH, AMP, ADP, ATP, dipicolinic acid, (NH4)2SO4, Na2SO4, NaCl and KCl reactivate partially purified enzyme inactivated by storage at 4°C, optimal reactivation at 30°C and pH 7.0, enzyme may be regulated by monomer-dimer interconversion); Bacillus sp. (in: Bacteria) [Yokota 1979]
- NADP+ (2 mM NADP+ transforms enzyme at 70°C within 10 min from inactive to active state); Thermoproteus tenax [Siebers 1997]
- NADP+ (NAD+, NADH, NADP+, NADPH, AMP, ADP, ATP, dipicolinic acid, (NH4)2SO4, Na2SO4, NaCl and KCl reactivate partially purified enzyme inactivated by storage at 4°C, optimal reactivation at 30°C and pH 7.0, enzyme may be regulated by monomer-dimer interconversion); Bacillus sp. (in: Bacteria) [Yokota 1979]
- NADPH (NAD+, NADH, NADP+, NADPH, AMP, ADP, ATP, dipicolinic acid, (NH4)2SO4, Na2SO4, NaCl and KCl reactivate partially purified enzyme inactivated by storage at 4°C, optimal reactivation at 30°C and pH 7.0, enzyme may be regulated by monomer-dimer interconversion); Bacillus sp. (in: Bacteria) [Yokota 1979]

Inhibitors (-):
- no inhibition by EDTA and thiol reagents such as fluorescein 5-maleimide; Burkholderia cepacia [Inose 2003]
- (NH4)2SO4 (1 M, 71% inhibition); Corynebacterium sp. [Kobayashi 1980b]
- 2-mercaptoethanol (1 mM, room temperature, pH 9.0, rapid inactivation); Saccharolobus solfataricus [Giardina 1986]
- 3-(2-bromoacetyl)pyridine (active-site-directed irreverseible inhibitor, the cofactor NAD but not the substrate glucose protects the enzyme from the inactivation, in the presence of 0.1 M NAD and 1.37 mM 3-(2-bromoacetyl)pyridine, glucose dehydrogenase has still 85% of its original activity after incubation for 2 h); Priestia megaterium [Ulmer 1983]
- 5,5'-dithiobis(2-nitrobenzoic acid) (1 mM, room temperature, pH 9.0, 50% inactivation); Saccharolobus solfataricus [Giardina 1986]
- acetone (1% residual activity at 50% (v/v)); Bacillus amyloliquefaciens [Pongtharangkul 2015]
- Ag+ (1 mM, 99% inhibition); Corynebacterium sp. [Kobayashi 1980b]
- Ca2+ (1 mM, 14% inhibition); Corynebacterium sp. [Kobayashi 1980b]
- Ca2+ (1 mM, 33% inhibition); Sulfurisphaera tokodaii [Ohshima 2003]
- Ca2+ (60% inhibition at 50, 100 and 10 mM in sodium phosphate buffer at pH 8.0, Tris/HCl buffer at pH 8.0 and Tris/HCl buffer at pH 9.0, respectively); Lysinibacillus sphaericus [Ding 2010]
- Cd2+ (more than 50% inhibition at 20 mM); Lysinibacillus sphaericus [Ding 2010]
- Co2+ (1 mM, 44% inhibition); Sulfurisphaera tokodaii [Ohshima 2003]
- Co2+ (1 mM, 74% inhibition); Corynebacterium sp. [Kobayashi 1980b]
- Co2+ (more than 50% inhibition at 20 mM); Lysinibacillus sphaericus [Ding 2010]
- Cu2+; Gluconobacter oxydans, Sus scrofa [Adachi 1980, Adachi 1982, Thompson 1970]
- Cu2+ (1 mM, 14% inhibition); Corynebacterium sp. [Kobayashi 1980b]
- Cu2+ (1 mM, 83% inhibition); Sulfurisphaera tokodaii [Ohshima 2003]
- Cu2+ (more than 50% inhibition at 20 mM); Lysinibacillus sphaericus [Ding 2010]
- D-glucono-1,5-lactone (forward reaction, oxidation, product inhibition, noncompetitive vs. beta-D-glucose and NADP+); Halobacterium salinarum [Bhaumik 1999]
- dithiothreitol (10 mM, 28% inhibition); Corynebacterium sp. [Kobayashi 1980b]
- EDTA (1 mM, 68% inhibition, fully reversible by 20 mM MgCl2); Sulfurisphaera tokodaii [Ohshima 2003]
- EDTA (50 mM, 5% activity left); Saccharolobus solfataricus [Giardina 1986]
- EDTA (60% inhibition at 10 mM); Saccharolobus solfataricus [Lamble 2003]
- ethanol (19% residual activity at 50% (v/v)); Bacillus amyloliquefaciens [Pongtharangkul 2015]
- Fe2+; Sus scrofa [Thompson 1970]
- Fe2+ (1 mM, 41% inhibition); Corynebacterium sp. [Kobayashi 1980b]
- Fe2+ (complete inhibition at 10 mM); Lysinibacillus sphaericus [Ding 2010]
- Fe3+ (1 mM, 41% inhibition); Corynebacterium sp. [Kobayashi 1980b]
- Fe3+ (complete inhibition at 10 mM); Lysinibacillus sphaericus [Ding 2010]
- hexadecyltrimethylammonium bromide, i.e. CTAB, does not influence the enzyme activity but increases the enzyme stability; Haloferax mediterranei [Pire 2004]
- Hg2+; Gluconobacter oxydans [Adachi 1980, Adachi 1982]
- Hg2+ (1 mM, 85% inhibition); Sulfurisphaera tokodaii [Ohshima 2003]
- Hg2+ (1 mM, complete inhibition); Corynebacterium sp. [Kobayashi 1980b]
- KCl (1 M, 44% inhibition); Corynebacterium sp. [Kobayashi 1980b]
- LiCl (1 M, 64% inhibition); Corynebacterium sp. [Kobayashi 1980b]
- Mn2+ (1 mM, 16% inhibition); Corynebacterium sp. [Kobayashi 1980b]
- Mn2+ (1 mM, 41% inhibition); Sulfurisphaera tokodaii [Ohshima 2003]
- Mn2+ (more than 50% inhibition at 20 mM); Lysinibacillus sphaericus [Ding 2010]
- n-butanol (1% residual activity at 50% (v/v)); Bacillus amyloliquefaciens [Pongtharangkul 2015]
- N-ethylmaleimide (3 mM, room temperature, pH 9.0, 50% inactivation); Saccharolobus solfataricus [Giardina 1986]
- NaCl (1 M, 28% inhibition); Corynebacterium sp. [Kobayashi 1980b]
- NaCl (reaction rate and dissociation at pH 9 are reduced by increasing the NaCl concentration (0-500 mM)); Priestia megaterium [Maurer 1987]
- NAD+ (above 12 mM); Saccharolobus solfataricus [Haferkamp 2011a]
- NADH (0.1 mM, 45% inhibition, noncompetitive inhibitorr of D-glucose); Corynebacterium sp. [Kobayashi 1980b]
- NADP+ (3 mM, 30% inhibition); Corynebacterium sp. [Kobayashi 1980b]
- NADP+ (above 12 mM); Saccharolobus solfataricus [Haferkamp 2011a]
- NADP+ (reverse reaction, reduction, product inhibition, competitive vs. NADPH and noncompetitive vs. D-glucono-1-5-lactone); Halobacterium salinarum [Bhaumik 1999]
- NADPH (0.1 mM, 19% inhibition); Corynebacterium sp. [Kobayashi 1980b]
- NADPH (product inhibition, competitive with respect to NADP); Halobacterium salinarum [Bhaumik 1999]
- Ni2+; Gluconobacter oxydans [Adachi 1980, Adachi 1982]
- Ni2+ (1 mM, 85% inhibition); Sulfurisphaera tokodaii [Ohshima 2003]
- p-chloromercuribenzoate (1 mM, 93% inhibition); Sulfurisphaera tokodaii [Ohshima 2003]
- PCMB; Gluconobacter oxydans, Sus scrofa [Adachi 1980, Adachi 1982, Thompson 1970]
- PCMB (0.1 mM, complete inhibition); Corynebacterium sp. [Kobayashi 1980b]
- Tetranitromethane (the rapid inactivation can be prevented by the presence of NAD, AMP, or ATP); Priestia megaterium [Froeschle 1984]
- thioredoxin (in the presence of 0.5 mM dithiothreitol); Nostoc sp. [Juhasz 1986]
- Zn2+; Sus scrofa [Thompson 1970]
- Zn2+ (1 mM, 25% inhibition); Sulfurisphaera tokodaii [Ohshima 2003]
- Zn2+ (1 mM, 8% inhibition); Corynebacterium sp. [Kobayashi 1980b]
- Zn2+ (complete inhibition at 10 mM); Lysinibacillus sphaericus [Ding 2010]

Ki:
- 7.7 mM for 3-(2-bromoacetyl)pyridine; Priestia megaterium [Ulmer 1983]

KM:
- steady-state kinetic analysis; Sulfurisphaera tokodaii [Ohshima 2003]
- 0.0003 mM for NAD+ (pH 9.9, 30°C); Sus scrofa [Thompson 1970]
- 0.0015 mM for D-glucose 6-phosphate (pH not specified in the publication, temperature not specified in the publication); Rattus norvegicus [Senesi 2010]
- 0.0024 mM for beta-D-glucose (pH 7.5, 37°C, coenzyme NAD+, 37°C); Sus scrofa [Carper 1983]
- 0.0028 mM for NAD+ (pH 9.0); Sus scrofa [Carper 1988]
- 0.0029 mM for D-Glucose-6-phosphate (37°C, pH 7.5, coenzyme NADP+); Sus scrofa [Carper 1983]
- 0.0032 mM for beta-D-glucose (pH 10.0, 37°C, coenzyme NAD+); Sus scrofa [Carper 1983]
- 0.0036 mM for NADP+ (pH 7.5, 37°C, reaction with D-glucose-6-phosphate); Sus scrofa [Carper 1983]
- 0.0046 mM for NADP+ (pH 10.0, 37°C, reaction with beta-D-glucose); Sus scrofa [Carper 1983]
- 0.0051 mM for NAD+ (pH 7.5, 37°C, reaction with beta-D-glucose); Sus scrofa [Carper 1983]
- 0.0051 mM for NADP+ (E96K mutant); Priestia megaterium [Yamamot 1990]
- 0.0072 mM for D-Glucose-6-phosphate (pH 10.0, 37°C, coenzyme NADP+); Sus scrofa [Carper 1983]
- 0.0072 mM for NADP+ (pH 10.0); Sus scrofa [Carper 1988]
- 0.0076 mM for NADP+ (E96G mutant); Priestia megaterium [Yamamot 1990]
- 0.0083 mM for D-Glucose-6-phosphate (pH 10.0); Sus scrofa [Carper 1988]
- 0.0093 mM for NADP+ (E96A mutant); Priestia megaterium [Yamamot 1990]
- 0.01 mM for D-glucose 6-phosphate (pH 7.5, 25°C, coenzyme NAD+); Oncorhynchus mykiss [Shatton 1971]
- 0.01 mM for galactose 6-phosphate (at pH 7.5 and 25°C); Oncorhynchus mykiss [Shatton 1971]
- 0.01 mM for galactose 6-phosphate (pH 7.5, 25°C, coenzyme NADP+); Oncorhynchus mykiss [Shatton 1971]
- 0.01 mM for NADP+ (pH 8.0, 25°C); Gluconobacter oxydans [Adachi 1980]
- 0.011 mM for beta-D-glucose (pH 7.5, 37°C, coenzyme NADP+); Sus scrofa [Carper 1983]
- 0.013 mM for NADP+ (pH 7.5, 37°C, reaction with beta-D-glucose); Sus scrofa [Carper 1983]
- 0.018 mM for NAD+ (E96K mutant); Priestia megaterium [Yamamot 1990]
- 0.018 mM for NADP+ (pH 8.0, 30°C, isoenzyme GlcDH II); Priestia megaterium [Nagao 1992]
- 0.02 mM for D-glucose 6-phosphate (pH 7.5, 25°C, coenzyme NADP+); Oncorhynchus mykiss [Shatton 1971]
- 0.02 mM for NADP+ (pH 8.0, 30°C, isoenzyme GlcDH I); Priestia megaterium [Nagao 1992]
- 0.0212 mM for NAD+ (pH 9.5, 30°C, substrate beta-D-glucose); Bos taurus [Campbell 1982]
- 0.024 mM for NADP+ (pH 7.5); Nostoc sp. [Juhasz 1986]
- 0.0255 mM for D-glucose 6-phosphate (coenzyme NADP+); Bos taurus [Campbell 1982]
- 0.026 mM for NADP+ (Q252L mutant); Priestia megaterium [Yamamot 1990]
- 0.026 mM for NADP+ (pH not specified in the publication, temperature not specified in the publication); Mus musculus [Senesi 2010]
- 0.027 mM for NADP+ (wild type); Priestia megaterium [Yamamot 1990]
- 0.028 mM for NADP+ (pH 10.0, 37°C, reaction with beta-D-glucose); Sus scrofa [Carper 1983]
- 0.03 mM for NADP+ (at pH 9.0 and 55°C); Bacillus thuringiensis serovar kurstaki [Hyun 2016]
- 0.03 mM for NADP+ (pH 9.0, 70°C); Saccharolobus solfataricus [Giardina 1986]
- 0.032 mM for beta-D-glucose (pH 10.0, 37°C, coenzyme NADP+); Sus scrofa [Carper 1983]
- 0.037 mM for NADP+ (Y253C mutant); Priestia megaterium [Yamamot 1990]
- 0.04 mM for D-galactose 6-phosphate (at pH 7.5 and 25°C); Oncorhynchus mykiss [Shatton 1971]
- 0.04 mM for D-galactose 6-phosphate (pH 7.5, 25°C, coenzyme NAD+); Oncorhynchus mykiss [Shatton 1971]
- 0.049 mM for D-glucose 6-phosphate (pH not specified in the publication, temperature not specified in the publication); Mus musculus [Senesi 2010]
- 0.05 mM for NAD+ (pH 7.5, 25°C); Oncorhynchus mykiss [Shatton 1971]
- 0.05 mM for NADP+ (at pH 8.0 and 37°C); Bacillus amyloliquefaciens [Pongtharangkul 2015]
- 0.061 mM for NADP+; Bacillus sp. (in: Bacteria) [Yokota 1979]
- 0.062 mM for NADP+ (pH 10.0, 37°C, reaction with D-glucose-6-phosphate); Sus scrofa [Carper 1983]
- 0.062 mM for NADP+ (pH 9.5, 30°C, reaction with D-glucose 6-phosphate); Bos taurus [Campbell 1982]
- 0.072 mM for NAD+ (pH 8.0, 25°C); Bacillus sp. (in: Bacteria) [Ding 2017]
- 0.072 mM for NADP+ (pH 8.0, 25°C); Lysinibacillus sphaericus [Ding 2010]
- 0.072 mM for NADP+ (wild type enzyme, at pH 8.0 and 25°C); Lysinibacillus sphaericus [Ding 2013]
- 0.081 mM for NAD+ (pH 8.0, 30°C, isoenzyme GlcDH I); Priestia megaterium [Nagao 1992]
- 0.082 mM for NAD+; Bacillus sp. (in: Bacteria) [Yokota 1979]
- 0.088 mM for NAD+ (pH 8.0, 30°C, isoenzyme GlcDH IV); Priestia megaterium [Nagao 1992]
- 0.09 mM for NAD+ (pH 10, 25°C); Oncorhynchus mykiss [Shatton 1971]
- 0.09 mM for NADP+ (pH 10, 25°C); Oncorhynchus mykiss [Shatton 1971]
- 0.094 mM for NAD+ (pH 8.0, 25°C); Lysinibacillus sphaericus [Ding 2010]
- 0.094 mM for NAD+ (wild type enzyme, at pH 8.0 and 25°C); Lysinibacillus sphaericus [Ding 2013]
- 0.1 mM for D-glucose 6-phosphate (pH 10, 25°C, coenzyme NAD+ or NADP+); Oncorhynchus mykiss [Shatton 1971]
- 0.1 mM for NADP+ (pH 7.5, 25°C); Oncorhynchus mykiss [Shatton 1971]
- 0.11 mM for NAD+ (pH 8.0, 25°C); Bacillus subtilis [Hilt 1991]
- 0.113 mM for NADP+ (pH 7.0, 55°C); Thermoplasma acidophilum [Smith 1989]
- 0.14 mM for beta-D-glucose (reduction, reverse reaction); Halobacterium salinarum [Bhaumik 1999]
- 0.14 mM for NADP+ (cosubstrate D-glucose, 70°C, pH not specified in the publication); Saccharolobus solfataricus [Haferkamp 2011b]
- 0.15 mM for NAD+ (apparent value, mutant enzyme Q252L, in 50 mM Tris-HCl buffer (pH 8.0), at 25°C); Priestia megaterium [Baik 2005]
- 0.15 mM for NADP+ (cosubstrate D-glucose, 65°C, pH not specified in the publication); Saccharolobus solfataricus [Haferkamp 2011b]
- 0.15 mM for NADP+ (cosubstrate D-glucose, 80°C, pH not specified in the publication); Saccharolobus solfataricus [Haferkamp 2011b]
- 0.16 mM for NAD+ (pH 8.0, 30°C, isoenzyme GlcDH III); Priestia megaterium [Nagao 1992]
- 0.17 mM for beta-D-glucose (pH 6.5, 70°C, cosubstrate: NADP+); Saccharolobus solfataricus [Haferkamp 2011a]
- 0.17 mM for D-glucose (cosubstrate NADP+, 70°C, pH not specified in the publication); Saccharolobus solfataricus [Haferkamp 2011b]
- 0.17 mM for NAD+ (E96G mutant); Priestia megaterium [Yamamot 1990]
- 0.17 mM for NAD+ (apparent value, wild type enzyme, in 50 mM Tris-HCl buffer (pH 8.0), at 25°C); Priestia megaterium [Baik 2005]
- 0.17 mM for NAD+ (at pH 9.0 and 55°C); Bacillus thuringiensis serovar kurstaki [Hyun 2016]
- 0.17 mM for NAD+ (pH and temperature not specified in the publication, mutant enzyme I192T/V306I); Saccharolobus solfataricus [Nowak 2017]
- 0.18 mM for D-xylose (wild type enzyme, NADP+ as cofactor); Saccharolobus solfataricus [Milburn 2006]
- 0.19 mM for NAD+ (Q252L mutant); Priestia megaterium [Yamamot 1990]
- 0.19 mM for NADP+; Halobacterium salinarum [Bhaumik 1999]
- 0.197 mM for NADP+ (mutant enzyme DS255, at pH 8.0 and 25°C); Lysinibacillus sphaericus [Ding 2013]
- 0.22 mM for NAD+ (apparent value, mutant enzyme E170K, in 50 mM Tris-HCl buffer (pH 8.0), at 25°C); Priestia megaterium [Baik 2005]
- 0.23 mM for NAD+ (pH 7.8, 23°C); Bacillus subtilis [Fujita 1977]
- 0.25 mM for D-xylose (wild type enzyme, NAD+ as cofactor); Saccharolobus solfataricus [Milburn 2006]
- 0.25 mM for NAD+ (Y253C mutant); Priestia megaterium [Yamamot 1990]
- 0.25 mM for NAD+ (at pH 8.0 and 37°C); Bacillus amyloliquefaciens [Pongtharangkul 2015]
- 0.26 mM for NADP+ (pH 7.8, 30°C); Bacillus subtilis [Fujita 1977]
- 0.285 mM for NADP+ (pH 7.5, enzyme reduced with Nostoc sp. thioredoxin); Nostoc sp. [Juhasz 1986]
- 0.293 mM for NAD+ (mutant enzyme DS255, at pH 8.0 and 25°C); Lysinibacillus sphaericus [Ding 2013]
- 0.3 mM for 2-deoxy-D-glucose 6-phosphate (pH 7.5, 25°C, coenzyme NAD+); Oncorhynchus mykiss [Shatton 1971]
- 0.3 mM for beta-D-glucose (pH 7.0, 70°C); Thermoproteus tenax [Siebers 1997]
- 0.31 mM for NAD+ (E96A mutant); Priestia megaterium [Yamamot 1990]
- 0.33 mM for NAD+ (apparent value, mutant enzyme Q252L/E170K, in 50 mM Tris-HCl buffer (pH 8.0), at 25°C); Priestia megaterium [Baik 2005]
- 0.344 mM for NAD+ (at pH 8.0 and 25°C); Bacillus subtilis [Gao 2016]
- 0.36 mM for NAD+ (pH and temperature not specified in the publication, mutant enzyme I192T); Saccharolobus solfataricus [Nowak 2017]
- 0.37 mM for NAD+ (wild type); Priestia megaterium [Yamamot 1990]
- 0.404 mM for NADP+ (pH 8.0, 25°C); Bacillus sp. (in: Bacteria) [Ding 2017]
- 0.41 mM for NAD+ (pH and temperature not specified in the publication, mutant enzyme I192T/V306G); Saccharolobus solfataricus [Nowak 2017]
- 0.43 mM for NAD+ (pH and temperature not specified in the publication, wild-type enzyme); Saccharolobus solfataricus [Nowak 2017]
- 0.44 mM for beta-D-galactose (wild type enzyme, NADP+ as cofactor); Saccharolobus solfataricus [Milburn 2006]
- 0.44 mM for beta-D-glucose (pH 9.0, 70°C, coenzyme NADP+); Saccharolobus solfataricus [Giardina 1986]
- 0.44 mM for NAD+ (pH 9.8); Corynebacterium sp. [Kobayashi 1980b]
- 0.44 mM for NAD+ (strain 93-1); Corynebacterium sp. [Kobayashi 1982]
- 0.44 mM for NADP+ (with beta-D-galactose, pH 7.5, 70°C); Saccharolobus solfataricus [Lamble 2003]
- 0.47 mM for NAD+ (pH and temperature not specified in the publication, mutant enzyme I192V); Saccharolobus solfataricus [Nowak 2017]
- 0.49 mM for NADPH; Halobacterium salinarum [Bhaumik 1999]
- 0.55 mM for D-glucose (at pH 9.0 and 55°C); Bacillus thuringiensis serovar kurstaki [Hyun 2016]
- 0.57 mM for beta-D-galactose (wild type enzyme, NAD+ as cofactor); Saccharolobus solfataricus [Milburn 2006]
- 0.57 mM for NAD+ (with beta-D-galactose, pH 7.5, 70°C); Saccharolobus solfataricus [Lamble 2003]
- 0.67 mM for NAD+ (strain 150-1); Corynebacterium sp. [Kobayashi 1982]
- 0.7 mM for NADP+ (pH 7.0, 70°C); Thermoproteus tenax [Siebers 1997]
- 0.86 mM for NAD+ (pH 7.0, 70°C); Thermoproteus tenax [Siebers 1997]
- 0.86 mM for NAD+ (pH and temperature not specified in the publication, mutant enzyme V306I); Saccharolobus solfataricus [Nowak 2017]
- 0.99 mM for NAD+ (pH 8.0, 30°C, isoenzyme GlcDH II); Priestia megaterium [Nagao 1992]
- 1 mM for 2-deoxy-D-glucose 6-phosphate (pH 7.5, 25°C, coenzyme NADP+); Oncorhynchus mykiss [Shatton 1971]
- 1 mM for NADP+; Gluconobacter oxydans [Adachi 1982]
- 1.2 mM for NAD+ (pH 9.0, 70°C); Saccharolobus solfataricus [Giardina 1986]
- 1.3 mM for beta-D-glucose (wild type enzyme, NADP+ as cofactor); Saccharolobus solfataricus [Milburn 2006]
- 1.3 mM for NADP+ (with beta-D-glucose, pH 7.5, 70°C); Saccharolobus solfataricus [Lamble 2003]
- 1.5 mM for beta-D-glucose (wild type enzyme, NAD+ as cofactor); Saccharolobus solfataricus [Milburn 2006]
- 1.5 mM for NAD+ (with beta-D-glucose, pH 7.5, 70°C); Saccharolobus solfataricus [Lamble 2003]
- 1.67 mM for 1-benzyl-3-carbamoylpyridin-1-ium chloride (pH and temperature not specified in the publication, mutant enzyme I192T/V306G); Saccharolobus solfataricus [Nowak 2017]
- 1.9 mM for NADP+ (pH 8.0, 30°C, isoenzyme GlcDH IV); Priestia megaterium [Nagao 1992]
- 10 mM for beta-D-glucose (Q252L mutant, coenzyme NADP+); Priestia megaterium [Yamamot 1990]
- 10 mM for beta-D-glucose (pH 7.0, 55°C); Thermoplasma acidophilum [Smith 1989]
- 10.24 mM for 1-benzyl-3-carbamoylpyridin-1-ium chloride (pH and temperature not specified in the publication, wild-type enzyme); Saccharolobus solfataricus [Nowak 2017]
- 10.29 mM for 1-(3-phenylpropyl)-1,4-dihydropyridine-3-carboxamide (pH and temperature not specified in the publication, mutant enzyme V306G); Saccharolobus solfataricus [Nowak 2017]
- 100 mM for D-xylose (pH 7.5, 25°C, coenzyme NADP+); Oncorhynchus mykiss [Shatton 1971]
- 1000 mM for D-galactose (about, pH 10, 25°C, coenzyme NAD+); Oncorhynchus mykiss [Shatton 1971]
- 10000 mM for D-galactose (pH 7.5, 25°C, coenzyme NADP+); Oncorhynchus mykiss [Shatton 1971]
- 105 mM for NADP+; Oncorhynchus mykiss [Tranulis 1994]
- 109 mM for beta-D-galactose (mutant enzyme T41A, NADP+ as cofactor); Saccharolobus solfataricus [Milburn 2006]
- 11 mM for 4-O-(beta-D-glucopyranosido)-beta-D-glucopyranoside (strain 93-1); Corynebacterium sp. [Kobayashi 1982]
- 11 mM for beta-D-glucose (wild type, coenzyme NADP+); Priestia megaterium [Yamamot 1990]
- 11 mM for cellobiose (pH 9.8); Corynebacterium sp. [Kobayashi 1980b]
- 11 mM for D-glucose (pH 6.0, 37°C, wild-tpye); Priestia megaterium [Nishioka 2012]
- 11.32 mM for 1-(3-phenylpropyl)-1,4-dihydropyridine-3-carboxamide (pH and temperature not specified in the publication, wild-type enzyme); Saccharolobus solfataricus [Nowak 2017]
- 11.57 mM for 1-(3-phenylpropyl)-1,4-dihydropyridine-3-carboxamide (pH and temperature not specified in the publication, mutant enzyme I192V); Saccharolobus solfataricus [Nowak 2017]
- 11.84 mM for 1-phenethyl-1,4-dihydropyridine-3-carboxamide (pH and temperature not specified in the publication, mutant enzyme V306G); Saccharolobus solfataricus [Nowak 2017]
- 1100 mM for D-glucose (pH 6.0, 37°C, mutant DELTAG261); Priestia megaterium [Nishioka 2012]
- 118 mM for beta-D-galactose (mutant enzyme T41A, NAD+ as cofactor); Saccharolobus solfataricus [Milburn 2006]
- 12 mM for D-glucose (pH 8.0, 37°C, wild-tpye); Priestia megaterium [Nishioka 2012]
- 12.4 mM for beta-D-glucose (pH 8.0, 30°C, isoenzyme GlcDH II, coenzyme NADP+); Priestia megaterium [Nagao 1992]
- 12.76 mM for 1-(3-phenylpropyl)-1,4-dihydropyridine-3-carboxamide (pH and temperature not specified in the publication, mutant enzyme I192T); Saccharolobus solfataricus [Nowak 2017]
- 125 mM for D-xylose; Corynebacterium sp. [Kobayashi 1982]
- 125 mM for D-xylose (pH 9.8); Corynebacterium sp. [Kobayashi 1980b]
- 13 mM for beta-D-glucose (E96A mutant, coenzyme NADP+); Priestia megaterium [Yamamot 1990]
- 13.02 mM for 1-benzyl-3-carbamoylpyridin-1-ium chloride (pH and temperature not specified in the publication, mutant enzyme I192V); Saccharolobus solfataricus [Nowak 2017]
- 13.15 mM for 1-benzyl-3-carbamoylpyridin-1-ium chloride (pH and temperature not specified in the publication, mutant enzyme V306I); Saccharolobus solfataricus [Nowak 2017]
- 13.87 mM for 1-phenethyl-1,4-dihydropyridine-3-carboxamide (pH and temperature not specified in the publication, mutant enzyme I192V); Saccharolobus solfataricus [Nowak 2017]
- 135 mM for beta-D-glucose (pH 8.0, 30°C, isoenzyme GlcDH III, coenzyme NADP+); Priestia megaterium [Nagao 1992]
- 14 mM for beta-D-glucose (pH 7.5); Nostoc sp. [Juhasz 1986]
- 14 mM for beta-D-glucose (wild-type enzyme, pH 8.0, 25°C); Priestia megaterium [Baik 2003]
- 14 mM for D-glucose (apparent value, wild type enzyme, in 50 mM Tris-HCl buffer (pH 8.0), at 25°C); Priestia megaterium [Baik 2005]
- 14.78 mM for 1-benzyl-3-carbamoylpyridin-1-ium chloride (pH and temperature not specified in the publication, mutant enzyme I192T); Saccharolobus solfataricus [Nowak 2017]
- 14.8 mM for D-glucose (pH 7.0, 30°C, mutant enzyme Q252L/E170K/S100P); Priestia megaterium [Qian 2020]
- 1400 mM for D-glucose (pH 6.0, 37°C, mutant G259V); Priestia megaterium [Nishioka 2012]
- 148 mM for D-xylose; Corynebacterium sp. [Kobayashi 1982]
- 15 mM for beta-D-glucose (pH 7.5, enzyme reduced with Nostoc sp. thioredoxin); Nostoc sp. [Juhasz 1986]
- 15.26 mM for 1-phenethyl-1,4-dihydropyridine-3-carboxamide (pH and temperature not specified in the publication, mutant enzyme I192T); Saccharolobus solfataricus [Nowak 2017]
- 16 mM for beta-D-glucose (E96G mutant, coenzyme NAD+); Priestia megaterium [Yamamot 1990]
- 16 mM for D-glucose (pH 7.0, 30°C, mutant enzyme Q252L/E170K/S100P/K166R); Priestia megaterium [Qian 2020]
- 16.33 mM for 1-phenethyl-1,4-dihydropyridine-3-carboxamide (pH and temperature not specified in the publication, wild-type enzyme); Saccharolobus solfataricus [Nowak 2017]
- 16.4 mM for D-glucose (pH 7.0, 30°C, mutant enzyme Q252L/E170K/K166R); Priestia megaterium [Qian 2020]
- 17.126 mM for D-glucose (pH 8.0, 25°C); Bacillus sp. (in: Bacteria) [Ding 2017]
- 17.2 mM for D-glucose (pH 7.0, 30°C, mutant enzyme Q252L/E170K/S100P/K166R/V72I); Priestia megaterium [Qian 2020]
- 17.3 mM for D-glucose (pH 7.0, 30°C, mutant enzyme Q252L/E170K/S100P/K166R/V72I/K137R); Priestia megaterium [Qian 2020]
- 17.4 mM for D-glucose (pH 7.0, 30°C, mutant enzyme Q252L/E170K); Priestia megaterium [Qian 2020]
- 17.5 mM for D-glucose (pH 7.0, 30°C, mutant enzyme Q252L/E170K/S100P/K166R/K137R); Priestia megaterium [Qian 2020]

References:
[Adachi 1980] Adachi, O.; Matsushita, K.; Shinagawa, E.; Ameyama, M. Crystallization and characterization of NADP-dependent D-glucose dehydrogenase from Gluconobacter suboxydans (1980), Agric. Biol. Chem., 44, 301-308.
[Bhaumik 1999] Bhaumik, S.R.; Sonawat, H.M. Kinetic mechanism of glucose dehydrogenase from Halobacterium salinarum (1999), Indian J. Biochem. Biophys., 36, 143-149.
[Siebers 1997] Siebers, B.; Wendisch, V.F.; Hensel, R. Carbohydrate metabolism in thermoproteus tenax: in vivo utilization of the non-phosphorylative Entner-Doudoroff pathway and characterization of its first enzyme, glucose dehydrogenase (1997), Arch. Microbiol., 168, 120-127.
[Tranulis 1994] Tranulis, M.A.; Christophersen, B.; Borrebaek, B. Glucose dehydrogenase in beef (Bos taurus) and rainbow trout (Oncorhynchus mykiss) liver: a comparative study (1994), Comp. Biochem. Physiol. B, 109, 427-435.
[Nagao 1992] Nagao, T.; Mitamura, T.; Wang, X.H.; Negoro, S.; Yomo, T.; Urabe, I.; Okada, H. Cloning, nucleotide sequences, and enzymatic properties of glucose dehydrogenase isoenzymes from Bacillus megaterium IAM1030 (1992), J. Bacteriol., 174, 5013-5020.
[Hilt 1991] Hilt, W.; Pfleidere, G.; Fortnagel, P. Glucose dehydrogenase from Bacillus subtilis expressed in Escherichia coli I: purification, characterization and comparison with glucose dehydrogenase from Bacillus megaterium (1991), Biochim. Biophys. Acta, 1076, 298-304.
[Yamamot 1990] Yamamot, K.; Nagao, T.; Makino, Y.; Urabe, I.; Okada, H. Characterization of mutant glucose dehydrogenase with increasing stability (1990), Ann. N. Y. Acad. Sci., 613, 362-365.
[Smith 1989] Smith, L.D.; Budgen, N.; Bungard, S.J.; Danson, M.J.; Hough, D.W. Purification and characterization of glucose dehydrogenase from the thermoacidophilic archaebacterium Thermoplasma acidophilum (1989), Biochem. J., 261, 973-977.
[Carper 1988] Carper, W.R.; Groutas, W.C.; Coffin, D.B. Affinity chromatography of glucose dehydrogenase (1988), Experientia, 44, 29-32.
[Maurer 1987] Maurer, e.; Pfleiderer, G. Reversible pH-induced dissociation of glucose dehydrogenase from Bacillus megaterium. II. Kinetics and mechanism (1987), Z. Naturforsch. C, 42, 907-915.
[Giardina 1986] Giardina, P.; DeBasia, M.G.; DeRosa, M.; Gambacort, A.; Buonocore, V. Glucose dehydrogenase from the thermoacidophilic archaebacterium Sulfolobus solfataricus (1986), Biochem. J., 239, 517-522.
[Juhasz 1986] Juhasz, A.; Csizmadia, V.; Borbely, G.; Udvardy, J.; Farkas, G.L. The pyridine nucleotide-dependent D-glucose dehydrogenase of Nostoc sp. strain Mac, a cyanobacterium, is subject to thioredoxin modulation (1986), FEBS Lett., 194, 121-125.
[Carper 1983] Carper, W.R.; Campbell, D.P.; Morrical, S.W.; Thompson, R.E. Characterization studies of glucose dehydrogenase (1983), Experientia, 39, 1295-1297.
[Adachi 1982] Adachi, O.; Ameyama, M. D-glucose dehydrogenase from Gluconobacter suboxydans (1982), Methods Enzymol., 89, 159-163.
[Kobayashi 1982] Kobayashi, Y.; Ueyama, H.; Horikoshi, K. Comparative studies of NAD+-dependent maltose dehydrogenase and D-glucose dehydrogenase produced by two strains of alkalophilic Corynebacterium species (1982), Agric. Biol. Chem., 46, 2139-2142.
[Campbell 1982] Campbell, D.P.; Carper, W.R.; Thompson, R.E. Bovine liver glucose dehydrogenase: isolation and characterization (1982), Arch. Biochem. Biophys., 215, 289-301.
[Kobayashi 1980b] Kobayashi, Y.; Horikoshi, K. Purification and properties of NAD-dependent D-glucose dehydrogenase produced by alkalophilic Crynebacterium sp. No. 93-1 (1980), Agric. Biol. Chem., 44, 2261-2269.
[Yokota 1979] Yokota, A.; Sasajima, K.; Yoneda, M. Reactivation of inactivated D-glucose dehydrogenase of a Bacillus species by pyridine and adenine nucleotides (1979), Agric. Biol. Chem., 43, 271-278.
[Fujita 1977] Fujita, Y.; Ramaley, R.; Freese, E. Location and properties of glucose dehydrogenase in sporulating cells and spores of Bacillus subtilis (1977), J. Bacteriol., 132, 282-293.
[Shatton 1971] Shatton, J.B.; Halver, J.E.; Weinhouse, S. Glucose (hexose 6-phosphate) dehydrogenase in liver of rainbow trout (1971), J. Biol. Chem., 246, 4878-4885.
[Thompson 1970] Thompson, R.E.; Carper, W.R. Glucose dehydrogenase from pig liver. I. Isolation and purification (1970), Biochim. Biophys. Acta, 198, 397-406.
[Baik 2003] Baik, S.H.; Ide, T.; Yoshida, H.; Kagami, O.; Harayama, S. Significantly enhanced stability of glucose dehydrogenase by directed evolution (2003), Appl. Microbiol. Biotechnol., 61, 329-335.
[Pire 2004] Pire, C.; Marhuenda-Egea, F.C.; Esclapez, J.; Alcaraz, L.; Ferrer, J.; Bonete, M.J. Stability and enzymatic studies of glucose dehydrogenase from the archaeon Haloferax mediterranei in reverse micelles (2004), Biocatal. Biotransform., 22, 17-23.
[Inose 2003] Inose, K.; Fujikawa, M.; Yamazaki, T.; Kojima, K.; Sode, K. Cloning and expression of the gene encoding catalytic subunit of thermostable glucose dehydrogenase from Burkholderia cepacia in Escherichia coli (2003), Biochim. Biophys. Acta, 1645, 133-138.
[Lamble 2003] Lamble, H.J.; Heyer, N.I.; Bull, S.D.; Hough, D.W.; Danson, M.J. Metabolic pathway promiscuity in the archaeon Sulfolobus solfataricus revealed by studies on glucose dehydrogenase and 2-keto-3-deoxygluconate aldolase (2003), J. Biol. Chem., 278, 34066-34072.
[Ohshima 2003] Ohshima, T.; Ito, Y.; Sakuraba, H.; Goda, S.; Kawarabayasi, Y. The Sulfolobus tokodaii gene ST1704 codes highly thermostable glucose dehydrogenase (2003), J. Mol. Catal. B, 23, 281-289.
[Milburn 2006] Milburn, C.C.; Lamble, H.J.; Theodossis, A.; Bull, S.D.; Hough, D.W.; Danson, M.J.; Taylor, G.L. The structural basis of substrate promiscuity in glucose dehydrogenase from the hyperthermophilic archaeon Sulfolobus solfataricus (2006), J. Biol. Chem., 281, 14796-14804.
[Baik 2005] Baik, S.H.; Michel, F.; Aghajari, N.; Haser, R.; Harayama, S. Cooperative effect of two surface amino acid mutations (Q252L and E170K) in glucose dehydrogenase from Bacillus megaterium IWG3 on stabilization of its oligomeric state (2005), Appl. Environ. Microbiol., 71, 3285-3293.
[Ulmer 1983] Ulmer, W.; Froeschle, M.; Jany, K.D. Evidence for an essential histidine residue in glucose dehydrogenase from Bacillus megaterium and sequence analysis of the peptides labeled with bromoacetyl pyridine (1983), Eur. J. Biochem., 136, 183-194.
[Froeschle 1984] Froeschle, M.; Ulmer, W.; Jany, K.D. Tyrosine modification of glucose dehydrogenase from Bacillus megaterium. Effect of tetranitromethane on the enzyme in the tetrameric and monomeric state (1984), Eur. J. Biochem., 142, 533-540.
[Pal 1987] Pal, G.P.; Jany, K.D.; Saenger, W. Crystallization of and X-ray investigations on glucose dehydrogenase from Bacillus megaterium (1987), Eur. J. Biochem., 167, 123-124.
[Senesi 2010] Senesi, S.; Csala, M.; Marcolongo, P.; Fulceri, R.; Mandl, J.; Banhegyi, G.; Benedetti, A. Hexose-6-phosphate dehydrogenase in the endoplasmic reticulum (2010), Biol. Chem., 391, 1-8.
[Ding 2010] Ding, H.T.; Du, Y.Q.; Liu, D.F.; Li, Z.L.; Chen, X.J.; Zhao, Y.H. Cloning and expression in E. coli of an organic solvent-tolerant and alkali-resistant glucose 1-dehydrogenase from Lysinibacillus sphaericus G10 (2010), Biores. Technol., 102, 1528-1536.
[Haferkamp 2011a] Haferkamp, P.; Kutschki, S.; Treichel, J.; Hemeda, H.; Sewczyk, K.; Hoffmann, D.; Zaparty, M.; Siebers, B. An additional glucose dehydrogenase from Sulfolobus solfataricus: fine-tuning of sugar degradation? (2011), Biochem. Soc. Trans., 39, 77-81.
[Nishioka 2012] Nishioka, T.; Yasutake, Y.; Nishiya, Y.; Tamura, T. Structure-guided mutagenesis for the improvement of substrate specificity of Bacillus megaterium glucose 1-dehydrogenase IV (2012), FEBS J., 279, 3264-3275.
[Haferkamp 2011b] Haferkamp, P. Biochemical studies of enzymes involved in glycolysis of the thermoacidophilic crenarchaeon Sulfolobus solfataricus (2011), PH. D. Thesis Universität Duisburg-Essen, 2011, 0000.
[Pongtharangkul 2015] Pongtharangkul, T.; Chuekitkumchorn, P.; Suwanampa, N.; Payongsri, P.; Honda, K.; Panbangred, W. Kinetic properties and stability of glucose dehydrogenase from Bacillus amyloliquefaciens SB5 and its potential for cofactor regeneration (2015), AMB Express, 5, 68.
[Gao 2016] Gao, F.; Ding, H.; Xu, X.; Zhao, Y. A self-sufficient system for removal of synthetic dye by coupling of spore-displayed triphenylmethane reductase and glucose 1-dehydrogenase (2016), Environ. Sci. Pollut. Res. Int., 23, 21319-21326.
[Ding 2013] Ding, H.; Gao, F.; Liu, D.; Li, Z.; Xu, X.; Wu, M.; Zhao, Y. Significant improvement of thermal stability of glucose 1-dehydrogenase by introducing disulfide bonds at the tetramer interface (2013), Enzyme Microb. Technol., 53, 365-372.
[Hyun 2016] Hyun, J.; Abigail, M.; Choo, J.W.; Ryu, J.; Kim, H.K. Effects of N-/C-terminal extra tags on the optimal reaction conditions, activity, and quaternary structure of Bacillus thuringiensis glucose 1-dehydrogenase (2016), J. Microbiol. Biotechnol., 26, 1708-1716.
[Nowak 2017] Nowak, C.; Pick, A.; Lommes, P.; Sieber, V. Enzymatic reduction of nicotinamide biomimetic cofactors using an engineered glucose dehydrogenase providing a regeneration system for artificial cofactors (2017), ACS Catal., 7, 5202-5208 .
[Qian 2020] Qian, W.; Ou, L.; Li, C.; Pan, J.; Xu, J.; Chen, Q.; Zheng, G. Evolution of glucose dehydrogenase for cofactor regeneration in bioredox processes with denaturing agents (2020), ChemBioChem, 21, 2680-2688 .
[Ding 2017] Ding, H.; Gao, F.; Yu, Y.; Chen, B. Biochemical and computational insights on a novel acid-resistant and thermal-stable glucose 1-dehydrogenase (2017), Int. J. Mol. Sci., 18, 1198 .